Spirilloxanthin (cpd14612) in ModelSEED biochemistry

formula C42H60O2, charge 0, mass 596.0; SMILES COC(C)(C)C/C=C/C(C)=C/C=C/C(C)=C/C=C/C(C)=C/C=C/C=C(C)/C=C/C=C(C)/C=C/C=C(C)/C=C/CC(C)(C)OC; InChIKey VAZQBTJCYODOSV-HZUCFJANSA-N

Synonyms: (3E,3'E)-1,1'-dimethoxy-3,3',4,4'-tetradehydro-1,1',2,2'-tetrahydro-psi,psi-carotene; 3,3',4,4'-tetradehydro-1,1',2,2'-tetrahydro-1,1'-dimethoxy-psi,psi-carotene; Rhodoviolascin; rhodoviolascin

KEGG C15881; MetaCyc CPD-12615; ChEBI 35328

Formed in:
- S-Adenosyl-L-methionine + Hydroxyspirilloxanthin <=> S-Adenosyl-homocysteine + H+ + Spirilloxanthin (rxn07355, EC 2.1.1.-, 2.1.1.210)
Consumed in:
- O2 + Spirilloxanthin => H2O + 2-Ketospirilloxanthin (rxn07356, EC 1.-.-.-)
- O2 + Spirilloxanthin + Reduced-ferredoxins <=> H2O + 2-Ketospirilloxanthin + Oxidized-ferredoxins (rxn22020, EC 1.14.15.-)
- O2 + Reducedferredoxin + Spirilloxanthin <=> H2O + Oxidizedferredoxin + 2-Ketospirilloxanthin (rxn39815, EC 1.14.15.9)
- O2 + 2 H+ + Spirilloxanthin + 2 Reduced-ferredoxins <=> H2O + 2 Oxidized-ferredoxins + 2-hydroxyspirilloxanthin (rxn47595)
- 2 O2 + 4 H+ + Spirilloxanthin + 4 Reduced-ferredoxins <=> 3 H2O + 2-Ketospirilloxanthin + 4 Oxidized-ferredoxins (rxn48165)
- 2 O2 + 4 H+ + Spirilloxanthin + 4 reduced [2Fe-2S]-[ferredoxin] <=> 3 H2O + 2-Ketospirilloxanthin + 4 oxidized [2Fe-2S]-[ferredoxin] (rxn50135)
- O2 + 2 H+ + Spirilloxanthin + 2 reduced [2Fe-2S]-[ferredoxin] <=> H2O + 2-hydroxyspirilloxanthin + 2 oxidized [2Fe-2S]-[ferredoxin] (rxn52794)